2-deoxy-D-ribose 1-phosphate degradation in Tolumonas auensis (strain DSM 9187 / NBRC 110442 / TA 4)

Class: Carbohydrate degradation

Sub-pathway: D-glyceraldehyde 3-phosphate and acetaldehyde from 2-deoxy-alpha-D-ribose 1-phosphate
Step 1 of 2: Phosphopentomutase, gene deoB (Tola_2598), UniProt C4LAY9, EC 5.4.2.7
  2-deoxy-alpha-D-ribose 1-phosphate = 2-deoxy-D-ribose 5-phosphate [RHEA:27658]
  alpha-D-ribose 1-phosphate = D-ribose 5-phosphate [RHEA:18793]
  Cofactors: Mn(2+)
  Location: Cytoplasm
  Evidence for the pathway: by sequence model
